Reaction: PMF (MNXM01) [side 1] + glycolate (MNXM222) [side 1] = PMF (MNXM01) [side 2] + glycolate (MNXM222) [side 2]
Mass and charge balanced. Transport between compartments.

The same reaction in each source database:
- BiGG: Glycolate C2H3O3 [cytosol] + H+ [cytosol] = Glycolate C2H3O3 [extracellular] + H+ [extracellular]
- BiGG: Glycolate C2H3O3 [cytosol] + H+ [cytosol] = Glycolate C2H3O3 [periplasm] + H+ [periplasm]
- MetaCyc: H+ [outside] + glycolate [outside] <=> H+ [inside] + glycolate [inside]
- Rhea: glycolate(in) + H(+)(in) = glycolate(out) + H(+)(out)
- ModelSEED: H+ [outside] + Glycolate [outside] = H+ [inside] + Glycolate [inside]
- VMH: h [extracellular] + glycolate [extracellular] => h [cytosol] + glycolate [cytosol]
- VMH: h [periplasm] + glycolate [periplasm] => h [cytosol] + glycolate [cytosol]

Names: Glycolate transport via proton symport, reversible; Glycolate transport via proton symport, reversible (periplasm); glycolate:proton symport; glycolate transport via proton symport, reversible; GLYCLTt2r; Glycolate transport via proton symport; TRANS-RXN-105.cp

Source identifiers: BiGG GLYCLTt2r, BiGG GLYCLTt2rpp, MetaCyc TRANS-RXN-105, Rhea 29411, ModelSEED rxn05470, ModelSEED rxn08651, VMH GLYCLTt2r, VMH GLYCLTt2rpp
MetaNetX MNXR100334
